Reaction: Phosphatidyl 1D myo inositol L major + 100 ATP = 1 Phosphatidyl 1D myo inositol 4 phosphate + 100 ADP
Not balanced or not checked.
Compounds:
- Phosphatidyl 1D myo inositol L major (MNXM1094067; biggM:ptd1ino_LM)
- ATP (MNXM3; chebi:30616), C10H12N5O13P3, charge -4, SMILES NC1=NC=NC2=C1N=CN2[C@@H]1O[C@H](COP(=O)([O-])OP(=O)([O-])OP(=O)([O-])[O-])[C@@H](O)[C@H]1O
- 1 Phosphatidyl 1D myo inositol 4 phosphate (MNXM1094069; biggM:ptd4ino_LM)
- ADP (MNXM40333; chebi:456216), C10H12N5O10P2, charge -3, SMILES NC1=NC=NC2=C1N=CN2[C@@H]1O[C@H](COP(=O)([O-])OP(=O)([O-])[O-])[C@@H](O)[C@H]1O

The same reaction in each source database:
- BiGG: ADP C10H12N5O10P2 + H+ + 0.01 1 Phosphatidyl 1D myo inositol 4 phosphate C4440H7824O1600P200 = ATP C10H12N5O13P3 + 0.01 Phosphatidyl 1D myo inositol  L major  C4440H7924O1300P100

Names: Phosphatidylinositol 4-kinase

Source identifiers: BiGG PIN4K_LM
MetaNetX MNXR160752
